Compound: L-Aspartyl-tRNA(Asp)
KEGG compound C02984

Properties
* Formula: C14H22NO13PR2(C5H8O6PR)n

Reactions
* tRNA(Asp) + L-Aspartate + ATP <=> L-Aspartyl-tRNA(Asp) + Diphosphate + AMP (R05577, EC 6.1.1.12, 6.1.1.23)
* L-Aspartyl-tRNA(Asp) + Ergosterol <=> tRNA(Asp) + Ergosteryl-3beta-O-L-aspartate (R13187, EC 2.3.2.37)

Pathways
* Aminoacyl-tRNA biosynthesis (map00970)

Comment
* Generic compound in reaction hierarchy

Cross-references
* PubChem: 5893
